Kinetic measurements of one enzymatic reaction (part 1 of 4)
Actinomyces naeslundii: phosphopyruvate hydratase (EC 4.2.1.11). Source: Inhibition of purified enolases from oral bacteria by fluoride (PMID 9227132).
  2-Phospho-D-glycerate => Phosphoenolpyruvate + H2O; inhibited by F-, Phosphate; rate law Competitive inhibition; pH 8.1, 37 °C; Ki(F-) 4.6e-05 ± 6e-06 M, concentration(2-Phospho-D-glycerate) 0.000167 to 0.00133 M, concentration(F-) 0 to 0.0005 M, Vmax 0.0003267 ± 1.517e-05 katal g^-1, Ki(Phosphate) 0.007 ± 0.0017 M, concentration(Phosphate) 0 to 0.005 M, Km(2-Phospho-D-glycerate) 0.00022 ± 3e-05 M
Bacillus megaterium: phosphopyruvate hydratase (EC 4.2.1.11). Source: Enolase from spores and cells of Bacillus megaterium: two-step purification of the enzyme and some of its properties (PMID 25885).
  2-Phospho-D-glycerate => H2O + Phosphoenolpyruvate; tissue vegetative cell; cofactor Mg2+; pH 7.4, 25 °C; concentration(Mg2+) 0 to 0.001 M, concentration(2-Phospho-D-glycerate) 0 to 0.0022 M, Km(Mg2+) 0.00047 M, Km(2-Phospho-D-glycerate) 0.00071 M
Bacillus subtilis: phosphopyruvate hydratase (EC 4.2.1.11), eno (P37869). Source: Dissection of the network of interactions that links RNA processing with glycolysis in the Bacillus subtilis degradosome (PMID 22198292).
  2-Phospho-D-glycerate => Phosphoenolpyruvate + H2O; rate law Michaelis-Menten; recombinant; pH 8, 22 °C; concentration(2-Phospho-D-glycerate) 0 to 0.0025 M, kcat 107.5 s^-1, Km(2-Phospho-D-glycerate) 4.4e-07 M, concentration(unknown compound) 0.0002 mg/ml
  H2O + Phosphoenolpyruvate => 2-Phospho-D-glycerate; inhibited by Citrate; rate law Noncompetitive inhibition; recombinant; pH 8, 22 °C; concentration(Citrate) 0 to 0.02 M, concentration(unknown compound) 0.0002 mg/ml, Ki(Citrate) 0.02 M, concentration(Phosphoenolpyruvate) 0 to 0.0012 M
  2-Phospho-D-glycerate => Phosphoenolpyruvate + H2O; inhibited by Citrate; rate law Noncompetitive inhibition; recombinant; pH 8, 22 °C; concentration(unknown compound) 0.0002 mg/ml, concentration(Citrate) 0 to 0.02 M, Ki(Citrate) 0.005 M, concentration(2-Phospho-D-glycerate) 0 to 0.0025 M
Bacillus subtilis: phosphopyruvate hydratase (EC 4.2.1.11), eno (P37869). Source: A model of the quaternary structure of enolases, based on structural and evolutionary analysis of the octameric enolase from Bacillus subtilis (PMID 9988532).
  2-Phospho-D-glycerate => Phosphoenolpyruvate + H2O; pH 8.1; concentration(unknown compound) 0.00023 mg/ml, concentration(2-Phospho-D-glycerate) 0.00031 to 0.0025 M, Km(2-Phospho-D-glycerate) 0.00067 M
Bos taurus: phosphopyruvate hydratase (EC 4.2.1.11), ENO3 (Q3ZC09). Source: A study of Bos taurus muscle specific enolase; biochemical characterization, homology modelling and investigation of molecular interaction using molecular docking and dynamics simulations (PMID 30172809).
  2-Phospho-D-glycerate => H2O + Phosphoenolpyruvate; tissue muscle; cofactor Mg2+; rate law Michaelis-Menten; recombinant; pH 7.4, 22 °C; Km(2-Phospho-D-glycerate) 0.000514 M, concentration(2-Phospho-D-glycerate) 5e-05 to 0.003 M, Vmax 1.902e-06 M s^-1, concentration(Mg2+) 0.0015 M
Bos taurus: phosphopyruvate hydratase (EC 4.2.1.11), ENO1 (Q9XSJ4). Source: Comparative studies on structural and catalytic properties of enolases (PMID 4998832).
  2-Phospho-D-glycerate => Phosphoenolpyruvate + H2O; pH 6.95, 25 °C; concentration(2-Phospho-D-glycerate) 2e-05 to 0.0006 M, Km(2-Phospho-D-glycerate) 8e-05 M
Busycon canaliculatum: phosphopyruvate hydratase (EC 4.2.1.11). Source: Comparative enzymology of molluscan enolases (PMID 5119908).
  2-Phospho-D-glycerate => H2O + Phosphoenolpyruvate; tissue foot; activated by Mg2+; pH 7.5, 30 °C; Kd(Mg2+) 0.0014 M, concentration(2-Phospho-D-glycerate) 0.001 M, Km(2-Phospho-D-glycerate) 0.000144 M, concentration(Mg2+) 0.001 M
  2-Phospho-D-glycerate => H2O + Phosphoenolpyruvate; tissue foot; activated by Mg2+; pH 7.5, 30 °C; Kd(Mg2+) 0.000202 M, concentration(Mg2+) 0.001 M, Km(2-Phospho-D-glycerate) 3.45e-05 ± 3.45e-05 M, concentration(2-Phospho-D-glycerate) 0.001 M, specific enz. activity 0.0006667 mol s^-1 g^-1
Canis familiaris: phosphopyruvate hydratase (EC 4.2.1.11), Q28226. Source: Comparative studies on structural and catalytic properties of enolases (PMID 4998832).
  2-Phospho-D-glycerate => H2O + Phosphoenolpyruvate; tissue muscle; pH 6.95, 25 °C; Km(2-Phospho-D-glycerate) 7e-05 M, concentration(2-Phospho-D-glycerate) 2e-05 to 0.0006 M
Entamoeba histolytica: phosphopyruvate hydratase (EC 4.2.1.11).
  H2O + Phosphoenolpyruvate => 2-Phospho-D-glycerate; rate law Michaelis-Menten; recombinant; pH 7, 37 °C; concentration(Phosphoenolpyruvate) 2e-05 to 0.001 M, Vmax 0.0004333 mol s^-1 g^-1, Km(Phosphoenolpyruvate) 6.3e-05 M, kcat 43 s^-1, kcat/Km(Phosphoenolpyruvate) 7e-07 M^-1 s^-1
  2-Phospho-D-glycerate => H2O + Phosphoenolpyruvate; rate law Michaelis-Menten; recombinant; pH 6, 37 °C; Vmax 0.001483 ± 0.0004 mol s^-1 g^-1, concentration(2-Phospho-D-glycerate) 2.5e-05 to 0.001 M, kcat/Km(2-Phospho-D-glycerate) 2.5e-06 M^-1 s^-1, kcat 147 s^-1, Km(2-Phospho-D-glycerate) 6e-05 M
Entamoeba histolytica: phosphopyruvate hydratase (EC 4.2.1.11), ENO (P51555). Source: Glycolysis in Entamoeba histolytica (PMID 15794763).
  Phosphoenolpyruvate + H2O => 2-Phospho-D-glycerate; rate law Michaelis-Menten; recombinant; pH 6, 37 °C; concentration(Phosphoenolpyruvate) 2e-05 to 0.001 M, Km(Phosphoenolpyruvate) 0.000102 M, kcat/Km(Phosphoenolpyruvate) 5.4e-07 M^-1 s^-1, kcat 55 s^-1, Vmax 0.00055 mol s^-1 g^-1
  2-Phospho-D-glycerate => H2O + Phosphoenolpyruvate; rate law Michaelis-Menten; recombinant; pH 7, 37 °C; Vmax 0.001717 ± 0.0003833 mol s^-1 g^-1, concentration(2-Phospho-D-glycerate) 2.5e-05 to 0.001 M, kcat 170 s^-1, kcat/Km(2-Phospho-D-glycerate) 3.1e-06 M^-1 s^-1, Km(2-Phospho-D-glycerate) 5.5e-05 ± 1e-06 M
Escherichia coli: phosphopyruvate hydratase (EC 4.2.1.11).
  2-Phospho-D-glycerate => Phosphoenolpyruvate + H2O; rate law Competitive inhibition; pH 8, 25 °C; concentration(unknown compound) 1e-09 M, Ki(3-Aminoenolpyruvate 2-phosphate) 9e-08 M, concentration(3-Aminoenolpyruvate 2-phosphate) 4.75e-07 M
  2-Phospho-D-glycerate => Phosphoenolpyruvate + H2O; rate law Competitive inhibition; pH 8, 25 °C; concentration(unknown compound) 1e-09 M, Ki(D-Tartronate semialdehyde phosphate) 1.9e-05 M, concentration(D-Tartronate semialdehyde phosphate) 9.5e-06 M
  2-Phospho-D-glycerate => Phosphoenolpyruvate + H2O; rate law Michaelis-Menten; pH 8, 25 °C; Km(2-Phospho-D-glycerate) 0.0001 M, concentration(unknown compound) 1e-09 M
Escherichia coli: phosphopyruvate hydratase (EC 4.2.1.11), eno (P0A6P9). Source: The purification and characterization of Escherichia coli enolase (PMID 4942326).
  2-Phospho-D-glycerate => H2O + Phosphoenolpyruvate; activated by Mg2+; rate law Michaelis-Menten; pH 8.1, 30 °C; Km(2-Phospho-D-glycerate) 0.0001 M, concentration(Mg2+) 0.001 M, concentration(2-Phospho-D-glycerate) 0 to 0.001 M, Vmax 0.003 katal g^-1
Glycine max: phosphopyruvate hydratase (EC 4.2.1.11), Q6RIB7. Source: Comparative studies on structural and catalytic properties of enolases (PMID 4998832).
  2-Phospho-D-glycerate => H2O + Phosphoenolpyruvate; pH 6.95, 25 °C; concentration(2-Phospho-D-glycerate) 2e-05 to 0.0006 M, Km(2-Phospho-D-glycerate) 0.00019 M
Homo sapiens: phosphopyruvate hydratase (EC 4.2.1.11), ENO1 (P06733). Source: Characterization of alpha alpha, beta beta, gamma gamma and alpha gamma human enolase isozymes, and preparation of hybrid enolases (alpha gamma, beta gamma and alpha beta) from homodimeric forms (PMID 6626557).
  2-Phospho-D-glycerate => Phosphoenolpyruvate + H2O; tissue brain; pH 6.8, 30 °C; concentration(2-Phospho-D-glycerate) 0 to 0.0005 M, Km(2-Phospho-D-glycerate) 3e-05 M, specific enz. activity 0.0014 katal g^-1
Homo sapiens: phosphopyruvate hydratase (EC 4.2.1.11), ENO1 (P06733), ENO2 (P09104), ENO1 (P06733). Source: Characterization of alpha alpha, beta beta, gamma gamma and alpha gamma human enolase isozymes, and preparation of hybrid enolases (alpha gamma, beta gamma and alpha beta) from homodimeric forms (PMID 6626557).
  2-Phospho-D-glycerate => Phosphoenolpyruvate + H2O; tissue brain; pH 6.8, 30 °C; Km(2-Phospho-D-glycerate) 3.2e-05 M, concentration(2-Phospho-D-glycerate) 0 to 0.0005 M, specific enz. activity 0.00125 katal g^-1
Homo sapiens: phosphopyruvate hydratase (EC 4.2.1.11), ENO2 (P09104). Source: Characterization of alpha alpha, beta beta, gamma gamma and alpha gamma human enolase isozymes, and preparation of hybrid enolases (alpha gamma, beta gamma and alpha beta) from homodimeric forms (PMID 6626557).
  2-Phospho-D-glycerate => Phosphoenolpyruvate + H2O; tissue brain; pH 6.8, 30 °C; specific enz. activity 0.001333 katal g^-1, concentration(2-Phospho-D-glycerate) 0 to 0.0005 M, Km(2-Phospho-D-glycerate) 6.8e-05 M
Homo sapiens: phosphopyruvate hydratase (EC 4.2.1.11), ENO3 (P13929). Source: Enolase from human muscle (PMID 1134359).
  2-Phospho-D-glycerate => Phosphoenolpyruvate + H2O; tissue skeletal muscle; pH 6.8, 25 °C; Km(2-Phospho-D-glycerate) 0.0003 M, concentration(2-Phospho-D-glycerate) 0 to 0.001 M
Homo sapiens: phosphopyruvate hydratase (EC 4.2.1.11), ENO3 (P13929). Source: Characterization of alpha alpha, beta beta, gamma gamma and alpha gamma human enolase isozymes, and preparation of hybrid enolases (alpha gamma, beta gamma and alpha beta) from homodimeric forms (PMID 6626557).
  2-Phospho-D-glycerate => H2O + Phosphoenolpyruvate; tissue skeletal muscle; pH 6.8, 30 °C; Km(2-Phospho-D-glycerate) 3.2e-05 M, concentration(2-Phospho-D-glycerate) 0 to 0.0005 M, specific enz. activity 0.001433 katal g^-1
Ilyanassa obsoleta: phosphopyruvate hydratase (EC 4.2.1.11). Source: Comparative enzymology of molluscan enolases (PMID 5119908).
  2-Phospho-D-glycerate => Phosphoenolpyruvate + H2O; activated by Mg2+; concentration(Mg2+) 0.001 M, specific enz. activity 0.0001617 mol s^-1 g^-1, concentration(2-Phospho-D-glycerate) 0.001 M
Lactobacillus rhamnosus: phosphopyruvate hydratase (EC 4.2.1.11). Source: Inhibition of purified enolases from oral bacteria by fluoride (PMID 9227132).
  2-Phospho-D-glycerate => H2O + Phosphoenolpyruvate; inhibited by Phosphate, F-; rate law Competitive inhibition; pH 8.1, 37 °C; concentration(2-Phospho-D-glycerate) 0.000167 to 0.00133 M, Km(2-Phospho-D-glycerate) 0.00074 ± 9e-05 M, concentration(F-) 0 to 0.0005 M, Ki(F-) 5.4e-05 ± 6e-06 M, Ki(Phosphate) 0.0058 ± 0.0008 M, concentration(Phosphate) 0 to 0.005 M, Vmax 0.0007967 ± 5e-05 katal g^-1
Leuconostoc mesenteroides: phosphopyruvate hydratase (EC 4.2.1.11).
  2-Phospho-D-glycerate => Phosphoenolpyruvate + H2O; rate law Michaelis-Menten; recombinant; pH 6.8, 30 °C; Vmax 3.483e-05 ± 1.667e-07 M s^-1, concentration(2-Phospho-D-glycerate) 0.003 M, concentration(Mn2+) 2.5e-05 to 0.0015 M, concentration(unknown compound) 0.003 mg/ml, Km(Mn2+) 9e-06 ± 2e-06 M
  2-Phospho-D-glycerate => H2O + Phosphoenolpyruvate; rate law Noncompetitive inhibition; recombinant; pH 6.8, 30 °C; concentration(2-Phospho-D-glycerate) 0.0003 to 0.005 M, concentration(Mg2+) 0.003 M, concentration(F-) 0 to 0.08 M, concentration(unknown compound) 0.003 mg/ml, Ki(F-) 0.0054 M
  2-Phospho-D-glycerate => H2O + Phosphoenolpyruvate; rate law Competitive inhibition; recombinant; pH 6.8, 30 °C; concentration(Phosphate) 0.02 M, concentration(Mg2+) 0.003 M, concentration(F-) 0 to 0.08 M, concentration(unknown compound) 0.003 mg/ml, concentration(2-Phospho-D-glycerate) 0.0003 to 0.005 M, Ki(F-) 0.0092 M
Leuconostoc mesenteroides: phosphopyruvate hydratase (EC 4.2.1.11), enolA (Q1ET73). Source: Cloning, expression and characterization of an extracellular enolase from Leuconostoc mesenteroides (PMID 16734786).
  2-Phospho-D-glycerate => Phosphoenolpyruvate + H2O; activated by Mg2+; rate law Michaelis-Menten; recombinant; pH 6.8, 30 °C; concentration(unknown compound) 0.003 mg/ml, Vmax 3.233e-05 ± 1.667e-07 M s^-1, concentration(2-Phospho-D-glycerate) 0.003 M, Km(Mg2+) 7e-06 ± 1e-06 M, concentration(Mg2+) 2.5e-05 to 0.0015 M
  2-Phospho-D-glycerate => Phosphoenolpyruvate + H2O; activated by Zn2+; rate law Michaelis-Menten; recombinant; pH 6.8, 30 °C; Km(Zn2+) 9e-06 ± 1e-06 M, concentration(unknown compound) 0.003 mg/ml, concentration(2-Phospho-D-glycerate) 0.003 M, concentration(Zn2+) 2.5e-05 to 0.0015 M, Vmax 4.567e-05 ± 1.667e-07 M s^-1
  2-Phospho-D-glycerate => Phosphoenolpyruvate + H2O; activated by Mg2+; rate law Michaelis-Menten; recombinant; pH 6.8, 30 °C; concentration(2-Phospho-D-glycerate) 0.0003 to 0.005 M, concentration(unknown compound) 0.003 mg/ml, Vmax 0.001167 katal g^-1, kcat 27.53 ± 1.21 s^-1, Km(2-Phospho-D-glycerate) 0.00261 ± 1e-05 M, concentration(Mg2+) 0.003 M
  2-Phospho-D-glycerate => Phosphoenolpyruvate + H2O; activated by Mg2+; inhibited by F-; rate law Noncompetitive inhibition; recombinant; pH 6.8, 30 °C; concentration(Mg2+) 0.003 M, concentration(unknown compound) 0.003 mg/ml, Ki(F-) 0.0046 M, concentration(2-Phospho-D-glycerate) 0.0003 to 0.005 M, concentration(Phosphate) 0.001 M, concentration(F-) 0 to 0.08 M
Littorina littorea: phosphopyruvate hydratase (EC 4.2.1.11). Source: Comparative enzymology of molluscan enolases (PMID 5119908).
  2-Phospho-D-glycerate => Phosphoenolpyruvate + H2O; tissue foot; activated by Mg2+; pH 7.5, 30 °C; concentration(Mg2+) 0.001 M, Kd(Mg2+) 0.000316 M, Km(2-Phospho-D-glycerate) 2.02e-05 ± 2.02e-05 M, concentration(2-Phospho-D-glycerate) 0.001 M
Macaca mulatta: phosphopyruvate hydratase (EC 4.2.1.11). Source: Isolation and characterization of enolase from the rhesus monkey (Macaca mulatta) (PMID 4622436).
  2-Phospho-D-glycerate => Phosphoenolpyruvate + H2O; tissue skeletal muscle; activated by Mg2+; rate law Michaelis-Menten; pH 7; Km(2-Phospho-D-glycerate) 0.000125 M, concentration(Mg2+) 0.001 M, concentration(2-Phospho-D-glycerate) 0 to 0.001 M, Vmax 0.001433 katal g^-1, kcat 128.3 s^-1
  2-Phospho-D-glycerate => Phosphoenolpyruvate + H2O; tissue skeletal muscle; activated by Mg2+; inhibited by Ca2+; rate law Competitive inhibition; pH 7; kcat 128.3 s^-1, concentration(2-Phospho-D-glycerate) 0.001 M, concentration(Mg2+) 0.0005 to 0.0025 M, Ki(Ca2+) 0.00018 M, concentration(Ca2+) 0.002 M
  2-Phospho-D-glycerate => H2O + Phosphoenolpyruvate; tissue skeletal muscle; activated by Mg2+; inhibited by Phosphate; rate law Competitive inhibition; pH 7; concentration(Mg2+) 0.001 M, Km(2-Phospho-D-glycerate) 0.000125 M, Vmax 0.001433 katal g^-1, kcat 128.3 s^-1, concentration(2-Phospho-D-glycerate) 0 to 0.001 M, Ki(Phosphate) 0.017 M
Mercenaria mercenaria: phosphopyruvate hydratase (EC 4.2.1.11). Source: Comparative enzymology of molluscan enolases (PMID 5119908).
  2-Phospho-D-glycerate => H2O + Phosphoenolpyruvate; activated by Mg2+; pH 7.5, 30 °C; concentration(Mg2+) 0.001 M, Kd(Mg2+) 0.00036 M, concentration(2-Phospho-D-glycerate) 0.001 M, Km(2-Phospho-D-glycerate) 5.3e-05 M
  2-Phospho-D-glycerate => Phosphoenolpyruvate + H2O; activated by Mg2+; specific enz. activity 0.000135 mol s^-1 g^-1, Kd(Mg2+) 5.8e-05 M, concentration(2-Phospho-D-glycerate) 0.001 M, concentration(Mg2+) 0.001 M
Mus musculus: phosphopyruvate hydratase (EC 4.2.1.11).
  2-Phospho-D-glycerate => H2O + Phosphoenolpyruvate; pH 7, 38 °C; Km(2-Phospho-D-glycerate) 3.3e-05 M
Mus musculus: phosphopyruvate hydratase (EC 4.2.1.11), Eno1 (P17182). Source: Biochemical and immunological properties of the mouse brain enolases purified by a simple method (PMID 7264635).
  2-Phospho-D-glycerate => Phosphoenolpyruvate + H2O; tissue brain; rate law Michaelis-Menten; pH 6.8, 30 °C; Km(2-Phospho-D-glycerate) 3e-05 to 4e-05 M, concentration(2-Phospho-D-glycerate) 2e-05 to 0.01 M
Mus musculus: phosphopyruvate hydratase (EC 4.2.1.11), Eno1 (P17182), Eno2 (P17183), Eno1 (P17182). Source: Biochemical and immunological properties of the mouse brain enolases purified by a simple method (PMID 7264635).
  2-Phospho-D-glycerate => H2O + Phosphoenolpyruvate; tissue brain; rate law Michaelis-Menten; pH 6.8, 30 °C; Km(2-Phospho-D-glycerate) 3e-05 to 4e-05 M, concentration(2-Phospho-D-glycerate) 2e-05 to 0.01 M
Mus musculus: phosphopyruvate hydratase (EC 4.2.1.11), Eno2 (P17183). Source: Increased glucose metabolism and ATP level in brain tissue of Huntington's disease transgenic mice (PMID 18721135).
  2-Phospho-D-glycerate => H2O + Phosphoenolpyruvate; tissue brain; Vmax 1.137e-05 ± 3.833e-07 mol s^-1 g^-1
  2-Phospho-D-glycerate => H2O + Phosphoenolpyruvate; tissue brain; Vmax 1.447e-05 ± 1.167e-06 mol s^-1 g^-1
Mus musculus: phosphopyruvate hydratase (EC 4.2.1.11), Eno2 (P17183). Source: Biochemical and immunological properties of the mouse brain enolases purified by a simple method (PMID 7264635).
  2-Phospho-D-glycerate => H2O + Phosphoenolpyruvate; tissue brain; rate law Michaelis-Menten; pH 6.8, 30 °C; Km(2-Phospho-D-glycerate) 3e-05 to 4e-05 M, concentration(2-Phospho-D-glycerate) 2e-05 to 0.01 M
Mytilus edulis: phosphopyruvate hydratase (EC 4.2.1.11). Source: Comparative enzymology of molluscan enolases (PMID 5119908).
  2-Phospho-D-glycerate => Phosphoenolpyruvate + H2O; activated by Mg2+; pH 7.5, 30 °C; Km(2-Phospho-D-glycerate) 5.8e-05 M, Kd(Mg2+) 0.000103 M, concentration(2-Phospho-D-glycerate) 0.001 M, concentration(Mg2+) 0.001 M
  2-Phospho-D-glycerate => Phosphoenolpyruvate + H2O; activated by Mg2+; Kd(Mg2+) 1.6e-05 M, concentration(Mg2+) 0.001 M, specific enz. activity 7.833e-05 mol s^-1 g^-1, concentration(2-Phospho-D-glycerate) 0.001 M
Nucella lapillus: phosphopyruvate hydratase (EC 4.2.1.11). Source: Comparative enzymology of molluscan enolases (PMID 5119908).
  2-Phospho-D-glycerate => Phosphoenolpyruvate + H2O; tissue foot; activated by Mg2+; pH 7.5, 30 °C; concentration(2-Phospho-D-glycerate) 0.001 M, Km(2-Phospho-D-glycerate) 2.3e-05 ± 2.3e-05 M, Kd(Mg2+) 0.000443 M, concentration(Mg2+) 0.001 M
  2-Phospho-D-glycerate => Phosphoenolpyruvate + H2O; tissue foot; activated by Mg2+; concentration(Mg2+) 0.001 M, concentration(2-Phospho-D-glycerate) 0.001 M, specific enz. activity 0.0001833 mol s^-1 g^-1
Oncorhynchus keta: phosphopyruvate hydratase (EC 4.2.1.11). Source: Purification and characterization of enolases from coho (Oncorhynchus kisutch) and chum (Oncorhynchus keta) salmon (PMID 5460178).
  2-Phospho-D-glycerate => Phosphoenolpyruvate + H2O; tissue white muscle; pH 7, 25 °C; Vmax 0.00174 katal g^-1, concentration(2-Phospho-D-glycerate) 3e-05 to 0.0005 M, Km(2-Phospho-D-glycerate) 4e-05 M, kcat 190 s^-1
Oncorhynchus kisutch: phosphopyruvate hydratase (EC 4.2.1.11). Source: Studies on two high-affinity enolase inhibitors. Reaction with enolases (PMID 4946454).
  2-Phospho-D-glycerate => H2O + Phosphoenolpyruvate; tissue muscle; inhibited by 3-Aminoenolpyruvate 2-phosphate; Kd(3-Aminoenolpyruvate 2-phosphate) 4e-08 M, concentration(Enzyme) 6.5e-06 M
  2-Phospho-D-glycerate => Phosphoenolpyruvate + H2O; tissue muscle; rate law Michaelis-Menten; pH 7, 25 °C; Km(2-Phospho-D-glycerate) 4e-05 M, concentration(unknown compound) 1e-09 M
Oncorhynchus kisutch: phosphopyruvate hydratase (EC 4.2.1.11). Source: Purification and characterization of enolases from coho (Oncorhynchus kisutch) and chum (Oncorhynchus keta) salmon (PMID 5460178).
  2-Phospho-D-glycerate => H2O + Phosphoenolpyruvate; tissue white muscle; pH 7, 25 °C; kcat 150 s^-1, Vmax 0.00138 katal g^-1, Km(2-Phospho-D-glycerate) 4e-05 M, concentration(2-Phospho-D-glycerate) 3e-05 to 0.0005 M
Oryctolagus cuniculus: phosphopyruvate hydratase (EC 4.2.1.11).
  2-Phospho-D-glycerate => Phosphoenolpyruvate + H2O; rate law Michaelis-Menten; pH 7.6, 25 °C; Km(2-Phospho-D-glycerate) 1.62e-05 M, concentration(2-Phospho-D-glycerate) 3e-06 to 0.003 M
  Phosphoenolpyruvate + H2O => 2-Phospho-D-glycerate; rate law Michaelis-Menten; pH 7.6, 25 °C; Km(Phosphoenolpyruvate) 0.000238 M, concentration(Phosphoenolpyruvate) 8e-06 to 0.004 M
  2-Phospho-D-glycerate => H2O + Phosphoenolpyruvate; rate law Competitive inhibition; pH 7, 25 °C; Ki(3-Aminoenolpyruvate 2-phosphate) 2e-08 M, concentration(3-Aminoenolpyruvate 2-phosphate) 4.75e-07 M, concentration(unknown compound) 1e-09 M
  2-Phospho-D-glycerate => H2O + Phosphoenolpyruvate; rate law Competitive inhibition; pH 7, 25 °C; concentration(unknown compound) 1e-09 M, Ki(D-Tartronate semialdehyde phosphate) 4.1e-06 M, concentration(D-Tartronate semialdehyde phosphate) 9.5e-06 M
  2-Phospho-D-glycerate => Phosphoenolpyruvate + H2O; rate law Michaelis-Menten; pH 7, 25 °C; concentration(unknown compound) 1e-09 M, Km(2-Phospho-D-glycerate) 4.5e-05 M
  2-Phospho-D-glycerate => H2O + Phosphoenolpyruvate; rate law Substrate inhibition; recombinant; pH 6.1, 25 °C; kcat 60.6 ± 2 s^-1, Km(Mn2+) 1.49e-05 ± 9e-07 M, Ki(Mn2+) 5.76e-05 ± 3.3e-06 M, concentration(Mn2+) 0 to 0.0002 M, concentration(N,N,N-Trimethylmethanaminium chloride) 0.025 M, concentration(2-Phospho-D-glycerate) 0.001 M
  2-Phospho-D-glycerate => H2O + Phosphoenolpyruvate; rate law Substrate inhibition; recombinant; pH 7.1, 25 °C; kcat 26.5 ± 1 s^-1, Ki(Mn2+) 4.1e-05 ± 2.4e-06 M, concentration(Mn2+) 0 to 0.0002 M, concentration(2-Phospho-D-glycerate) 0.001 M, concentration(Li+) 0.025 M, Km(Mn2+) 2.11e-05 ± 1.3e-06 M
  2-Phospho-D-glycerate => Phosphoenolpyruvate + H2O; rate law Substrate inhibition; recombinant; pH 7.1, 25 °C; Km(Mn2+) 3.76e-06 ± 2.7e-07 M, Ki(Mn2+) 2.89e-05 ± 2.1e-06 M, kcat 29.6 ± 1.1 s^-1, concentration(Mn2+) 0 to 0.0002 M, concentration(2-Phospho-D-glycerate) 0.001 M, concentration(N,N,N-Trimethylmethanaminium chloride) 0.025 M
Oryctolagus cuniculus: phosphopyruvate hydratase (EC 4.2.1.11), ENO3 (P25704). Source: Cloning, expression and mutagenesis of a subunit contact of rabbit muscle-specific (betabeta) enolase (PMID 12044909).
  2-Phospho-D-glycerate => H2O + Phosphoenolpyruvate; tissue muscle; cofactor Mg2+; rate law Substrate inhibition; pH 7.1, 25 °C; concentration(2-Phospho-D-glycerate) 0.001 M, Km(Mg2+) 6.9e-05 ± 3.45e-06 M, Ki(Mg2+) 0.000362 ± 3.258e-05 M
  2-Phospho-D-glycerate => H2O + Phosphoenolpyruvate; tissue muscle; cofactor Mg2+; rate law Substrate inhibition; recombinant; pH 7.1, 25 °C; Ki(Mg2+) 0.00036 ± 3.24e-05 M, Km(Mg2+) 6.4e-05 ± 3.2e-06 M, concentration(2-Phospho-D-glycerate) 0.001 M
  2-Phospho-D-glycerate => Phosphoenolpyruvate + H2O; tissue muscle; cofactor Mg2+; concentration(2-Phospho-D-glycerate) 0.001 M, Ki(Mg2+) 0.000579 ± 5.211e-05 M, Km(Mg2+) 4.7e-05 ± 2.35e-06 M
  2-Phospho-D-glycerate => Phosphoenolpyruvate + H2O; tissue muscle; cofactor Mg2+; rate law Michaelis-Menten; pH 7.1, 25 °C; Km(2-Phospho-D-glycerate) 5e-05 ± 6e-06 M, concentration(Mg2+) 0.0002 M, concentration(2-Phospho-D-glycerate) 0 to 0.001 M
  2-Phospho-D-glycerate => Phosphoenolpyruvate + H2O; tissue muscle; cofactor Mg2+; concentration(Mg2+) 0.0002 M, concentration(2-Phospho-D-glycerate) 0 to 0.001 M, Km(2-Phospho-D-glycerate) 4.3e-05 ± 4e-06 M
Oryctolagus cuniculus: phosphopyruvate hydratase (EC 4.2.1.11), ENO3 (P25704). Source: Kinetic characterization, structure modelling studies and crystallization of Trypanosoma brucei enolase (PMID 12869196).
  H2O + Phosphoenolpyruvate => 2-Phospho-D-glycerate; tissue muscle; specific enz. activity 0.0001067 katal g^-1
Oryctolagus cuniculus: phosphopyruvate hydratase (EC 4.2.1.11), ENO3 (P25704). Source: Changing the metal ion selectivity of rabbit muscle enolase by mutagenesis: effects of zhe G37A and G41A mutations (PMID 15752688).
  2-Phospho-D-glycerate => H2O + Phosphoenolpyruvate; tissue muscle; rate law Substrate inhibition; recombinant; pH 7.1, 25 °C; Km(Mg2+) 5.4e-05 ± 4e-06 M, kcat 57.1 s^-1, concentration(2-Phospho-D-glycerate) 0.001 M, Ki(Mg2+) 0.00043 ± 6e-05 M, concentration(Mg2+) 0 to 0.012 M
  2-Phospho-D-glycerate => Phosphoenolpyruvate + H2O; tissue muscle; rate law Substrate inhibition; recombinant; pH 7.1, 25 °C; concentration(2-Phospho-D-glycerate) 0.001 M, concentration(Mn2+) 0 to 0.012 M, Ki(Mn2+) 2.19e-05 ± 9e-07 M, kcat 19.6 ± 0.5 s^-1, Km(Mn2+) 6.9e-06 ± 3e-07 M
  2-Phospho-D-glycerate => Phosphoenolpyruvate + H2O; tissue muscle; rate law Substrate inhibition; recombinant; pH 7.1, 25 °C; Ki(Co2+) 1.604e-05 M, kcat 5.96 ± 0.31 s^-1, concentration(2-Phospho-D-glycerate) 0.001 M, concentration(Co2+) 0 to 0.012 M, Km(Co2+) 1.94e-06 ± 2e-07 M
  2-Phospho-D-glycerate => H2O + Phosphoenolpyruvate; tissue muscle; rate law Substrate inhibition; recombinant; pH 7.1, 25 °C; concentration(2-Phospho-D-glycerate) 0.001 M, kcat 13.6 ± 0.7 s^-1, concentration(Zn2+) 0 to 0.012 M, Ki(Zn2+) 3.38e-05 M, Km(Zn2+) 7.13e-06 ± 6.5e-07 M
  2-Phospho-D-glycerate => Phosphoenolpyruvate + H2O; tissue muscle; concentration(2-Phospho-D-glycerate) 0.001 M, Ki(Zn2+) 4.67e-05 ± 4e-06 M, Km(Zn2+) 1.23e-05 ± 1e-06 M, concentration(Zn2+) 0 to 0.012 M, kcat 26.4 s^-1
  2-Phospho-D-glycerate => H2O + Phosphoenolpyruvate; tissue muscle; Km(Co2+) 4.36e-06 ± 3e-07 M, Ki(Co2+) 6.25e-05 M, concentration(2-Phospho-D-glycerate) 0.001 M, kcat 14 ± 0.5 s^-1, concentration(Co2+) 0 to 0.012 M
  2-Phospho-D-glycerate => Phosphoenolpyruvate + H2O; tissue muscle; concentration(2-Phospho-D-glycerate) 0.001 M, Ki(Mn2+) 0.000237 ± 2.2e-05 M, concentration(Mn2+) 0 to 0.012 M, Km(Mn2+) 4.86e-05 M, kcat 41.1 s^-1
  2-Phospho-D-glycerate => H2O + Phosphoenolpyruvate; tissue muscle; kcat 11.5 ± 0.1 s^-1, concentration(2-Phospho-D-glycerate) 0.001 M, concentration(Mg2+) 0 to 0.012 M, Km(Mg2+) 0.000241 ± 7e-06 M
  2-Phospho-D-glycerate => Phosphoenolpyruvate + H2O; tissue muscle; kcat 3.6 ± 0.4 s^-1, Km(Mg2+) 0.000245 ± 9e-06 M, concentration(Mg2+) 0 to 0.012 M, concentration(2-Phospho-D-glycerate) 0.001 M
  2-Phospho-D-glycerate => Phosphoenolpyruvate + H2O; tissue muscle; concentration(Mn2+) 0 to 0.012 M, concentration(2-Phospho-D-glycerate) 0.001 M, Km(Mn2+) 0.000128 ± 1.3e-05 M, Ki(Mn2+) 0.00024 ± 3.7e-05 M, kcat 12.4 ± 0.9 s^-1
  2-Phospho-D-glycerate => Phosphoenolpyruvate + H2O; tissue muscle; concentration(Co2+) 0 to 0.012 M, concentration(2-Phospho-D-glycerate) 0.001 M, Km(Co2+) 2.97e-05 M, kcat 14.9 ± 1 s^-1, Ki(Co2+) 7.28e-05 M
  2-Phospho-D-glycerate => H2O + Phosphoenolpyruvate; tissue muscle; concentration(Zn2+) 0 to 0.012 M, Km(Zn2+) 3.93e-05 M, Ki(Zn2+) 0.000101 ± 1.8e-05 M, kcat 12 s^-1, concentration(2-Phospho-D-glycerate) 0.001 M
  2-Phospho-D-glycerate => Phosphoenolpyruvate + H2O; tissue muscle; cofactor Mg2+; rate law Michaelis-Menten; recombinant; pH 7.1, 25 °C; Km(2-Phospho-D-glycerate) 4.9e-05 M, concentration(Mg2+) 0 to 0.012 M, kcat 57 ± 2.2 s^-1, concentration(2-Phospho-D-glycerate) 0 to 0.001 M
  2-Phospho-D-glycerate => H2O + Phosphoenolpyruvate; tissue muscle; cofactor Mg2+; kcat 3.6 ± 0.4 s^-1, Km(2-Phospho-D-glycerate) 1.2e-05 M, concentration(Mg2+) 0 to 0.012 M, concentration(2-Phospho-D-glycerate) 0 to 0.001 M
  2-Phospho-D-glycerate => H2O + Phosphoenolpyruvate; tissue muscle; cofactor Mg2+; Km(2-Phospho-D-glycerate) 3e-05 M, concentration(2-Phospho-D-glycerate) 0 to 0.001 M, concentration(Mg2+) 0 to 0.012 M, kcat 11.5 ± 0.1 s^-1
Oryctolagus cuniculus: phosphopyruvate hydratase (EC 4.2.1.11), ENO3 (P25704). Source: Purification and comparative characterization of an enolase from spinach (PMID 16663518).
  2-Phospho-D-glycerate => Phosphoenolpyruvate + H2O; tissue muscle; inhibited by Cu2+; cofactor Mg2+; IC50(Cu2+) 8e-06 M, concentration(Enzyme) 0.0084 mg/ml, concentration(2-Phospho-D-glycerate) 0.001 M, concentration(Mg2+) 0.001 M
  2-Phospho-D-glycerate => H2O + Phosphoenolpyruvate; tissue muscle; inhibited by Zn2+; cofactor Mg2+; concentration(2-Phospho-D-glycerate) 0.001 M, concentration(Enzyme) 0.0084 mg/ml, concentration(Mg2+) 0.001 M, IC50(Zn2+) 1.9e-05 M
  2-Phospho-D-glycerate => H2O + Phosphoenolpyruvate; tissue muscle; inhibited by Cd2+; cofactor Mg2+; IC50(Cd2+) 2.6e-05 M, concentration(Mg2+) 0.001 M, concentration(2-Phospho-D-glycerate) 0.001 M, concentration(Enzyme) 0.0084 mg/ml
  2-Phospho-D-glycerate => Phosphoenolpyruvate + H2O; tissue muscle; inhibited by Co2+; cofactor Mg2+; concentration(2-Phospho-D-glycerate) 0.001 M, IC50(Co2+) 3.5e-05 M, concentration(Mg2+) 0.001 M, concentration(Enzyme) 0.0084 mg/ml
  2-Phospho-D-glycerate => Phosphoenolpyruvate + H2O; tissue muscle; inhibited by Mn2+; cofactor Mg2+; concentration(2-Phospho-D-glycerate) 0.001 M, concentration(Mg2+) 0.001 M, concentration(Enzyme) 0.0084 mg/ml, IC50(Mn2+) 4.2e-05 M
  2-Phospho-D-glycerate => Phosphoenolpyruvate + H2O; tissue muscle; inhibited by Ni2+; cofactor Mg2+; concentration(Enzyme) 0.0084 mg/ml, concentration(2-Phospho-D-glycerate) 0.001 M, concentration(Mg2+) 0.001 M, IC50(Ni2+) 6.6e-05 M
Oryctolagus cuniculus: phosphopyruvate hydratase (EC 4.2.1.11), ENO3 (P25704). Source: Characterization of the enolase isozymes of rabbit brain: kinetic differences between mammalian and yeast enolases (PMID 2665793).
  2-Phospho-D-glycerate => Phosphoenolpyruvate + H2O; tissue brain; activated by Mg2+; pH 7.1, 25 °C; Km(2-Phospho-D-glycerate) 5.7e-05 ± 4e-06 M, concentration(Mg2+) 0.001 M
  H2O + Phosphoenolpyruvate => 2-Phospho-D-glycerate; tissue brain; activated by Mg2+; pH 7.1, 25 °C; concentration(Mg2+) 0.001 M, Km(Phosphoenolpyruvate) 0.00051 ± 0.0001 M
  Phosphoenolpyruvate + H2O => 2-Phospho-D-glycerate; tissue brain; activated by Mg2+; pH 7.1, 25 °C; concentration(Mg2+) 0.001 M, Km(Phosphoenolpyruvate) 0.00045 ± 7e-05 M
  2-Phospho-D-glycerate => Phosphoenolpyruvate + H2O; tissue brain; activated by Mg2+; pH 7.1, 25 °C; concentration(Mg2+) 0.001 M, Km(2-Phospho-D-glycerate) 5.8e-05 ± 3e-06 M
Oryctolagus cuniculus: phosphopyruvate hydratase (EC 4.2.1.11), ENO3 (P25704). Source: The kinetic effects of in vitro phosphorylation of rabbit muscle enolase by protein kinase C. A possible new kind of enzyme regulation (PMID 3569523).
  2-Phospho-D-glycerate => Phosphoenolpyruvate + H2O; tissue skeletal muscle; pH 6.8, 25 °C; Km(2-Phospho-D-glycerate) 1.6e-05 M, concentration(2-Phospho-D-glycerate) 0 to 0.00025 M
  2-Phospho-D-glycerate => H2O + Phosphoenolpyruvate; tissue skeletal muscle; pH 6.8, 25 °C; Km(2-Phospho-D-glycerate) 2.7e-05 M, concentration(2-Phospho-D-glycerate) 0 to 0.00025 M
  Phosphoenolpyruvate + H2O => 2-Phospho-D-glycerate; tissue skeletal muscle; pH 6.8, 25 °C; Km(2-Phospho-D-glycerate) 0.000107 M, concentration(Phosphoenolpyruvate) 0 to 0.0005 M
  Phosphoenolpyruvate + H2O => 2-Phospho-D-glycerate; tissue skeletal muscle; pH 6.8, 25 °C; Km(2-Phospho-D-glycerate) 0.000164 M, concentration(Phosphoenolpyruvate) 0 to 0.0005 M

Reaction: 2-Phospho-D-glycerate <-> Phosphoenolpyruvate + H2O (SABIO-RK)